Reaction catalysed:
- an arylamine + acetyl-CoA = an N-acetylarylamine + CoA
Rhea reactions: an arylamine + acetyl-CoA = an N-acetylarylamine + CoA (RHEA:16613)

Swiss-Prot proteins (26 in 16 organisms):
- Bos taurus (Bovine): NAT1 (Q1JPA6)
- Dictyostelium discoideum (Social amoeba): DDB_G0288503 (Q54IU9), DDB_G0288507 (Q54IU8), DDB_G0288509 (Q54IU7)
- Escherichia coli (strain K12): nhoA (P77567)
- Felis catus (Cat) (Felis silvestris catus): NAT1 (O62696)
- Gallus gallus (Chicken): P13913, P13914, P12275
- Homo sapiens (Human): NAT1 (P18440), NAT2 (P11245)
- Macaca mulatta (Rhesus macaque): NAT2 (Q7YRG5)
- Mesocricetus auratus (Golden hamster): NAT1 (P50292), NAT2 (P50293)
- Mus musculus (Mouse): Nat1 (P50294), Nat2 (P50295), Nat3 (P50296)
- Mycobacterium bovis (strain ATCC BAA-935 / AF2122/97): nat (P0A5L9)
- Mycobacterium tuberculosis (strain ATCC 25618 / H37Rv): nat (P9WJI5)
- Mycobacterium tuberculosis (strain CDC 1551 / Oshkosh): nat (P9WJI4)
- Mycolicibacterium smegmatis (Mycobacterium smegmatis): nat (O86309)
- Oryctolagus cuniculus (Rabbit): NAT1 (P18605), NAT2 (P11246)
- Rattus norvegicus (Rat): Nat1 (P50297), Nat2 (P50298)
- Salmonella typhimurium (strain LT2 / SGSC1412 / ATCC 700720): nhoA (Q00267)

This is EC 2.3.1.5, arylamine N-acetyltransferase.
Other names: arylamine acetylase
Class: Transferases (EC 2.-.-.-) > Acyltransferases (EC 2.3.-.-) > Transferring groups other than amino-acyl groups (EC 2.3.1.-)
Comments:
- Wide specificity for aromatic amines, including serotonin; also catalyzes acetyl-transfer between arylamines without CoA.
